(R)-Dihydrocamalexate + [Reduced NADPH---hemoprotein reductase] + Oxygen <=> Camalexin + CO2 + [Oxidized NADPH---hemoprotein reductase] + 2 H2O
KEGG reaction R11815

Equation
(R)-Dihydrocamalexate + [Reduced NADPH---hemoprotein reductase] + Oxygen <=> Camalexin + CO2 + [Oxidized NADPH---hemoprotein reductase] + 2 H2O

Compounds
H2O (C00001, H2O)
Oxygen (C00007, O2)
CO2 (C00011, CO2)
[Reduced NADPH---hemoprotein reductase] (C03024)
[Oxidized NADPH---hemoprotein reductase] (C03161)
Camalexin (C21721, C11H8N2S)
(R)-Dihydrocamalexate (C21722, C12H10N2O2S)

Enzymes
camalexin synthase (EC 1.14.19.52)

Comment
the second step of two-step reaction (see R11813, R11814+R11815)

Cross-references
RHEA: 34810
